Pathway: AMP biosynthesis via salvage pathway
Organism: Rickettsia typhi (strain ATCC VR-144 / Wilmington)

Class: Purine metabolism

Sub-pathway: AMP from ADP
Step 1 of 1: Adenylate kinase, gene adk (RT0630), UniProt Q68W99, EC 2.7.4.3
  AMP + ATP = 2 ADP [RHEA:12973]
  Location: Cytoplasm
  Evidence for the pathway: by sequence model
